Organism: Homo sapiens

Ligands in cell-cell communication lists:
DSG2 (Desmoglein-2): listed by ConnectomeDB2025, LIANA consensus, NicheNet v1, NicheNet v2, connectomeDB2020; most lists have ligand and receptor the other way round; plasma membrane ligand; predicted; PMID 27298358
DSG1 (Desmoglein-1): listed by CellPhoneDB v5, ConnectomeDB2025, NicheNet v1; most lists have ligand and receptor the other way round; Adhesion by Desmosome; adhesion-adhesion; predicted; PMID 27298358
DSC2 (Desmocollin-2): listed by NicheNet v1; predicted
DSG3 (Desmoglein-3): listed by ConnectomeDB2025; most lists have ligand and receptor the other way round; PMID 27298358
DSG4 (Desmoglein-4): listed by ConnectomeDB2025; most lists have ligand and receptor the other way round; PMID 27298358

Receptor: DSC1
Protein name: Desmocollin-1